GlcNAc-pyrophosphoryldecaprenol
KEGG glycan G13118
Also called: N-Acetyl-alpha-D-glucosaminyl-diphospho-trans,octacis-decaprenol; Dec-P-P-GlcNAc; Glycolipid 1; GL-1; (GlcNAc)1 (PP-C50)1

[Properties]
  Mass: 203.2 (PP-C50)
  Composition: (GlcNAc)1 (PP-C50)1

[Reactions]
  UDP-N-acetyl-D-glucosamine + Decaprenol phosphate <=> UMP + GlcNAc-pyrophosphoryldecaprenol (R12075, EC 2.7.8.35)
  dTDP-L-rhamnose + GlcNAc-pyrophosphoryldecaprenol <=> dTDP + Rhamnosyl-N-acetyl-glucosaminyl-decaprenyl diphosphate (R12077, EC 2.4.1.289)

[Pathways]
  Arabinogalactan biosynthesis - Mycobacterium (map00572)
  Metabolic pathways (map01100)

[Comment]
  Same as: C20390
